4-Prenylresveratrol
KEGG compound C10285

Properties
* Formula: C19H20O3
* Exact mass: 296.1412
* Mol weight: 296.36

Classification
* Lipids > PK  Polyketides > PK13 Aromatic polyketides > PK1309 Diphenyl ethers, biphenyls, dibenzyls and stilbenes
* Phytochemical compounds > Shikimate / acetate-malonate pathway derived compounds > Stilbenoids > Stilbenes

Cross-references
* CAS: 61517-87-1
* PubChem: 12471
* ChEBI: 1927
* LIPIDMAPS: LMPK13090014
* KNApSAcK: C00002901
* J-GLOBAL: J2.684.633A
